15-hydroxy-5,8,11,13-eicosatetraenoic acid
Mus musculus, Comparative Toxicogenomics Database, MeSH C025984

15-hydroxy-5,8,11,13-eicosatetraenoic acid results in increased activity of protein:
- Prkca (PMID 15451026)

Interactions in context:
- [ALOX15 protein affects the metabolism of Arachidonic Acid] which results in increased abundance of 15-hydroxy-5,8,11,13-eicosatetraenoic acid (PMID 21193584)
- 15-hydroxy-5,8,11,13-eicosatetraenoic acid inhibits the reaction [Calcium results in increased expression of KRT1 mRNA] (PMID 12069687)
- 15-hydroxy-5,8,11,13-eicosatetraenoic acid results in increased phosphorylation of and results in increased degradation of NFKBIA protein (PMID 15451026)
- calphostin C inhibits the reaction [15-hydroxy-5,8,11,13-eicosatetraenoic acid results in increased phosphorylation of and results in increased degradation of NFKBIA protein] (PMID 15451026)
- 15-hydroxy-5,8,11,13-eicosatetraenoic acid binds to and results in increased activity of PPARD protein (PMID 12069687)
- calphostin C inhibits the reaction [15-hydroxy-5,8,11,13-eicosatetraenoic acid results in increased activity of PRKCA protein] (PMID 15451026)
